PAPPA-AS2 (Homo sapiens): relations recorded in Comparative Toxicogenomics Database

PAPPA-AS2 is affected by perfluorooctanoic acid [PMID 37738295].